Pathway figure: Schematic representation of polycomb-repressive complex 2 inhibition mechanisms
Paper: Targeting Enhancer of Zeste Homolog 2 as a promising strategy for cancer treatment. Irene Marchesi, et al. World J Clin Oncol. 2016 Apr 10;7(2):135-148. PMC4826959, F1
Automatic matches of the figure's words to Homo sapiens gene names (unchecked): EZH2, SET, ME3

Caption: Schematic representation of polycomb-repressive complex 2 inhibition mechanisms. The image enclosed in the square represent the PRC2 active complex, able to methylate the lysine 27 of the histone H3 (H3K27me3), suppressing the transcription of target genes. Dashed lines pointed a part of the complex or the methylation pathway. The main PRC2 inhibitors (blue square) are included in the figure and labeled with the letters A, B or C depending on the mechanism of action (drugs marked with A are responsible for EZH2 depletion, with B are inhibitors of the catalytic activity of EZH2 and with C are able to destroy PRC2 complex. In group A PL3 is able to repress EZH2 expression but is not clear if the mechanism is direct or involves other factors or miRNAs. TPA and CDF reduce levels of EZH2 inducing the expression of some miRNA. EGCG, Sorafenib and DZNep promote proteasome-dependent EZH2 degradation. On the other hand DZNep, inhibiting SAH-Hydrolase, leads to an accumulation of SAH that, in turn, hampers try-methylation of H3K27me3 inhibiting EZH2 SET domain. Group B, SAM analogues compete with SAM for the binding with the substrate pocket blocking SET domain activity. Finally in the group C both the peptide SAH-EZH2 and Astemizole destroy the binding between EZH2 and EED event required for the activity of PRC2 complex. SAM: S-adenosylmethionine; SAH: S-adenosylhomocysteine; PRC2: Polycomb-repressive complex 2; EZH2: Enhancer of Zeste Homolog 2; EGCG: (-)-epigallocatechin-3-gallate; DZNep: 3-Deazaneplanocin A; SAH-EZH2: Stabilized alpha-helix of EZH2.
